Pathway figure: FGF/FGFR signalling pathway in mammary epithelium and TNBC
Paper: Therapies targeting triple-negative breast cancer: a perspective on anti-FGFR. Jinhao Chen, et al. Front Oncol. 2024;14(NA). PMC11932845, F1
Candidate Homo sapiens genes, from OCR of the figure and alias matching: IGL, 100187907, GRB7

Caption: Schematic representation of FGF/FGFR signalling pathway in mammary epithelium and TNBC. The FGFR family has a basic structure comprising of three contiguous immunoprotein-like structural domains (Ig I, Ig II, and Ig III) in the extracellular and transmembrane regions, as well as intracellular membrane tyrosine kinase structural domains;In normal mammary epithelium, FGFR regulates Wnts, BMPs, Grb7, and PTHrP to maintain normal mammary epithelial function and sustain mammary epithelial stem cell differentiation;In TNBC, hyperactivation of the FGFR leads to overactivation of the PLCγ-PKC, STAT, PI3K-AKT, and Ras pathways, which trigger a range of biological behaviours in tumour cells;Hyperactivation of FGFR can result from activating mutations, gene amplification, chromosomal translocations, and aberrant ligands;Inhibition of FGFR can be achieved through TKIs, FGFR mAbs, and FGF traps, whether selective or non-selective
